RHEA:83471: a neolactoside IV(3)-alpha-GalNAc,IV(2)-alpha-Fuc-nLc4Cer + H2O = a neolactoside IV(2)-alpha-Fuc-nLc4Cer + N-acetyl-alpha-D-galactosamine

Left side:
- a neolactoside IV(3)-alpha-GalNAc,IV(2)-alpha-Fuc-nLc4Cer [N-acetyl-α-galactosaminyl-(1→3)-[α-L-fucosyl-(1→2)]-β-D-galactosyl-(1→4)-N-acetyl-β-D-glucosaminyl-(1→3)-β-D-galactosyl-(1→4)-β-D-glucosyl-(1↔1')-ceramide]: CHEBI:144422; formula C44H73N3O32R2, charge 0; SMILES [1*]C(=O)N[C@@H](CO[C@@H]1O[C@H](CO)[C@@H](O[C@@H]2O[C@H](CO)[C@H](O)[C@H](O[C@@H]3O[C@H](CO)[C@@H](O[C@@H]4O[C@H](CO)[C@H](O)[C@H](O[C@H]5O[C@H](CO)[C@H](O)[C@H](O)[C@H]5NC(C)=O)[C@H]4O[C@@H]4O[C@@H](C)[C@@H](O)[C@@H](O)[C@@H]4O)[C@H](O)[C@H]3NC(C)=O)[C@H]2O)[C@H](O)[C@H]1O)[C@@H]([2*])O
- H2O [water]: CHEBI:15377; formula H2O, charge 0; SMILES O
Right side:
- a neolactoside IV(2)-alpha-Fuc-nLc4Cer [α-L-fucosyl-(1→2)-β-D-galactosyl-(1→4)-N-acetyl-β-D-glucosaminyl-(1→3)-β-D-galactosyl-(1→4)-β-D-glucosyl-(1↔1')-ceramide]: CHEBI:90803; formula C36H60N2O27R2, charge 0; SMILES *C(=O)N[C@@H](CO[C@@H]1O[C@H](CO)[C@@H](O[C@@H]2O[C@H](CO)[C@H](O)[C@H](O[C@@H]3O[C@H](CO)[C@@H](O[C@@H]4O[C@H](CO)[C@H](O)[C@H](O)[C@H]4O[C@@H]4O[C@@H](C)[C@@H](O)[C@@H](O)[C@@H]4O)[C@H](O)[C@H]3NC(C)=O)[C@H]2O)[C@H](O)[C@H]1O)[C@@H](*)O
- N-acetyl-alpha-D-galactosamine [N-acetyl-α-D-galactosamine]: CHEBI:40356; formula C8H15NO6, charge 0; SMILES CC(=O)N[C@@H]1[C@@H](O)[C@@H](O)[C@@H](CO)O[C@@H]1O
Reaction SMILES (left to right): [1*]C(=O)N[C@@H](CO[C@@H]1O[C@H](CO)[C@@H](O[C@@H]2O[C@H](CO)[C@H](O)[C@H](O[C@@H]3O[C@H](CO)[C@@H](O[C@@H]4O[C@H](CO)[C@H](O)[C@H](O[C@H]5O[C@H](CO)[C@H](O)[C@H](O)[C@H]5NC(C)=O)[C@H]4O[C@@H]4O[C@@H](C)[C@@H](O)[C@@H](O)[C@@H]4O)[C@H](O)[C@H]3NC(C)=O)[C@H]2O)[C@H](O)[C@H]1O)[C@@H]([2*])O.[H]O[H]>>*C(=O)N[C@@H](CO[C@@H]1O[C@H](CO)[C@@H](O[C@@H]2O[C@H](CO)[C@H](O)[C@H](O[C@@H]3O[C@H](CO)[C@@H](O[C@@H]4O[C@H](CO)[C@H](O)[C@H](O)[C@H]4O[C@@H]4O[C@@H](C)[C@@H](O)[C@@H](O)[C@@H]4O)[C@H](O)[C@H]3NC(C)=O)[C@H]2O)[C@H](O)[C@H]1O)[C@@H](*)O.CC(=O)N[C@@H]1[C@@H](O)[C@@H](O)[C@@H](CO)O[C@@H]1O
Status: approved, chemically balanced.
General form of 2 reaction(s):
- a neolactoside IV(3)-alpha-GalNAc,IV(2)-alpha-Fuc-nLc4Cer(d18:1(4E)) + H2O = a neolactoside IV(2)-alpha-Fuc-nLc4Cer(d18:1(4E)) + N-acetyl-alpha-D-galactosamine (RHEA:48212)
- a neolactoside IV(3)-alpha-GalNAc,IV(2)-alpha-Fuc-nLc4Cer(d18:0) + H2O = a neolactoside IV(2)-alpha-Fuc-nLc4Cer(d18:0) + N-acetyl-alpha-D-galactosamine (RHEA:49304)
